Organism: Homo sapiens

Steps (the source gives no order):

Step 1: Connexin 45/Connexin 36 mediated neuronal gap junction communication
In this electrical synapse the current generated in the presynaptic cell spreads to the postsynaptic cell through an ion channel composed of two hemi-channels composed of six Connexin 45 proteins on one hemi-channel and six Connexin 36 proteins on the second.
Inputs: K+
Outputs: K+
Compartment: cytosol
Catalysed by: Connexin 36/Connexin 45 Gap Junction Complex [plasma membrane], gap junction channel activity
Where:
  Connexin 36/Connexin 45 Gap Junction Complex = complex of Connexon36, Hemi-Connexin 45 Complex
  Connexon36 = complex of 6 GJD2
  Hemi-Connexin 45 Complex = complex of 6 GJC1
Evidence (PubMed): 24454290, 20930146

Step 2: Connexin 36 mediated neuronal gap junction communication
In this electrical synapse the current generated in the presynaptic cell spreads to the postsynaptic cell through an ion channel composed of two hemi-channels composed of six Connexin 36 proteins each.
Inputs: K+
Outputs: K+
Compartment: cytosol
Catalysed by: Connexin 36 Gap Junction Complex [plasma membrane], gap junction channel activity
Where:
  Connexin 36 Gap Junction Complex = complex of 2 Connexon36
Evidence (PubMed): 10462698

Step 3: Pannexin 1/Pannexin2 mediated neuronal gap junction communication
In this electrical synapse the current generated in the presynaptic cell spreads to the postsynaptic cell through an ion channel composed of two hemi-channels composed of six Pannexin 1 proteins on one hemi-channel and six Pannexin 2 proteins on the second.
Inputs: K+
Outputs: K+
Compartment: cytosol
Catalysed by: Pannexin 1/Pannexin 2 Gap Junction Complex [plasma membrane], gap junction channel activity
Where:
  Pannexin 1/Pannexin 2 Gap Junction Complex = complex of Hemi-Pannexin 2 Complex, Hemi-Pannexin 1 Complex
  Hemi-Pannexin 2 Complex = complex of 6 PANX2
  Hemi-Pannexin 1 Complex = complex of 6 PANX1
Evidence (PubMed): 14597722

Step 4: Connexin 62 mediated neuronal gap junction communication
In this electrical synapse the current generated in the presynaptic cell spreads to the postsynaptic cell through an ion channel composed of two hemi-channels composed of six Connexin 62 proteins each.
Inputs: K+
Outputs: K+
Compartment: cytosol
Catalysed by: Connexin 62 Gap Junction Complex [plasma membrane], gap junction channel activity
Where:
  Connexin 62 Gap Junction Complex = complex of 2 Hemi-Connexin 62 Complex
  Hemi-Connexin 62 Complex = complex of 6 GJA10
Evidence (PubMed): 12881038

Participating genes (5): GJA10, GJC1, GJD2, PANX1, PANX2

Name of the pathway: Electric Transmission Across Gap Junctions
Reactome R-HSA-112303

Parent pathway: Transmission across Electrical Synapses

Electrical synapses are found in all nervous systems, including the human brain. The membranes of the two communicating neurons come extremely close at the synapse and are actually linked together by an intercellular specialization called a gap junction. Gap junctions contain precisely aligned, paired channels in the membrane of the pre- and postsynaptic neurons, such that each channel pair forms a pore. Electrical synapses thus work by allowing ionic current to flow passively through the gap junction pores from one neuron to another. Because passive current flow across the gap junction is virtually instantaneous, communication can occur without the delay that is characteristic of chemical synapses.